Organism: Homo sapiens
Source: miRTarBase
Content: experimentally tested microRNA to target interactions; genes are those of the organism named

Repressed targets with strong evidence (4):
- HMBOX1 (homeobox containing 1): Luciferase reporter assay, Western blot (site CAACCAAAUUUCCCUCUCCCAG, CAACCAAAUUUCCCUCUGGCAG); PMID 22320217
- NR1I2 (nuclear receptor subfamily 1 group I member 2): Luciferase reporter assay (site ACUCUAAUAGUCCUGUCUCCCAC); PMID 27085140
- SNAI2 (snail family transcriptional repressor 2): Luciferase reporter assay, Western blotting, Microarray, Immunoprecipitaion (IP), Immunohistochemistry (IHC), qRT-PCR; PMID 31749661
- TRIP13 (thyroid hormone receptor interactor 13): Luciferase reporter assay, Western blotting, qRT-PCR, Immunoprecipitaion (IP), Immunohistochemistry (IHC) (site UGCCCCACACAGCCGUCUCCCAG); PMID 37627217

Weak evidence from CLASH, PMID 23622248 (7):
DYRK1B, FTSJ1, PPIA, SLC39A8, SRPRA, SRRT, UBE2O

Weak evidence from HITS-CLIP, PMID 19536157 (6):
- AJAP1 (adherens junctions associated protein 1)
- ATF7IP (activating transcription factor 7 interacting protein)
- DPYSL5 (dihydropyrimidinase like 5)
- PGPEP1 (pyroglutamyl-peptidase I)
- RBM48 (RNA binding motif protein 48)
- TBC1D10B (TBC1 domain family member 10B)

Weak evidence from HITS-CLIP, PMID 21572407 (1):
SDK2

Weak evidence from HITS-CLIP, PMID 22927820 (2):
- SNX27 (sorting nexin 27)
- ZNF674 (zinc finger protein 674)

Weak evidence from HITS-CLIP, PMID 23313552 (81):
DHODH, TES, TMEM120B, FNDC3B, PURB, MANSC1, SGSM2, GPR137C, SOD2, INMT, SLC60A1, ANKRD40, ZYG11A, CDH7, QPCTL, MYADM, C11orf58, TACO1, MICOS10, MIER3, ASXL2, TFDP2, MSL2, FYTTD1, ZNF695,
STK38, CACNG8, AGTRAP, RAB4A, NCMAP, NDUFS5, FUT2, ARL10, ZNF417, RETREG2, FOLR1, NUDT7, YME1L1, GP5, UGGT1, PJVK, SLC1A5, WARS1, ZNF749, SYTL3, TNFRSF13C, FBXO45, DHDDS, PNMA2, ZNF641,
ATXN3, GARIN1A, COX6A1P2, USP9Y, LLGL1, CAMLG, SIT1, TTC21B, ZMYM1, COX6A1, KIAA1328, GPBP1, MRNIP, ADIPOQ, C3, SNRPD3, ZNF708, CLCC1, COX18, ATP6AP1, SCNM1, GOLGA3, SFT2D2, CEP104, PIGR,
MED16, PLLP, EVI5, AGXT2, DTD2, ZNF17

Weak evidence from HITS-CLIP, PMID 23706177 (13):
PHACTR4, BRI3BP, SLC11A2, EXOSC2, PLEKHB2, ARL8B, SLC38A7, SAR1A, IKZF3, PRIM2, PRXL2C, COX6B1, ITGA3

Weak evidence from HITS-CLIP, PMID 23824327 (186):
ABI2, ACAA2, AFG2A, AGAP9, AHR, AKIP1, ANGPT4, ANKFY1, APOBEC3F, AQP6, AR, ARMH3, ARSK, ATL3, ATP6V1A, BCL10, BPNT1, CAPN7, CAPZB, CBY3, CCDC77, CCL22, CCNF, CD3D, CDKAL1,
CEP43, CEP97, CERT1, CHMP1B, CHORDC1, CLEC17A, CLEC7A, CLSTN1, CPM, CPSF2, CRCP, CRIPT, CRKL, CSTF1, DESI1, DNAH9, DNAJC10, DNAL1, DOCK7, DSEL, DSN1, EBNA1BP2, EHD2, ERCC6L2, EXTL3,
FAT3, FBXW8, FOSL2, FRRS1, GCNT4, GGCX, GLP2R, H2BC15, HECTD3, HINT1, HSD17B12, IGF1, IGSF6, ITGB3, KIAA1210, KIF1C, KLHL21, KLHL26, KLLN, LINC00598, LRIG2, LRRC47, LYSET, MARCHF6, MCF2L2,
MOB1B, MORN4, MRO, MRPS16, MSRB2, MTMR10, MYH9, NAV1, NCKIPSD, NDUFA7, NHLRC2, NKRF, NPR1, NUDT19, NUP155, OSBPL10, OSBPL2, PAQR5, PCDHA6, PCDHB11, PCNP, PGAM5, PLD6, PLEKHA1, PLEKHH1,
PMPCA, POLR2J3, POLR3D, POLR3K, PPM1D, PPM1L, PPTC7, PRECSIT, PRICKLE1, PRRG4, PTRH2, RAB36, RAP2B, RASSF9, RBBP4, RBMS2, RFTN2, RHOF, RMDN1, RNF152, RNF24, RPL7L1, RRAD, SCD5, SCUBE3,
SGTB, SLC10A6, SLC16A4, SLC19A3, SLC1A2, SLC25A34, SLC29A4, SLC35E2A, SLFN12L, SMAD9, SMTNL2, SNRPD1, SNX1, SSR1, SSR3, STRIP2, SYNJ2, TASOR, TBC1D19, TESMIN, THAP5, TIAL1, TIMM50, TLN1, TMEM239,
TMEM91, TMPPE, TMPRSS11BNL, TMTC1, TNS4, TOR1AIP2, TOX4, TRAF3IP2, TRIM66, TRUB2, TTC39B, TTC9C, UBE2D4, UBXN2B, UPK3BL1, UQCRQ, WDR55, WDR75, WHAMM, WIZ, WWTR1, XKR4, ZKSCAN3, ZNF124, ZNF264,
ZNF280C, ZNF284, ZNF324B, ZNF451, ZNF490, ZNF607, ZNF623, ZNF665, ZNF701, ZNF770, ZSCAN29

Weak evidence from HITS-CLIP, PMID 27418678 (12):
- ABCB7 (ATP binding cassette subfamily B member 7)
- ARL5C (ARF like GTPase 5C)
- MAPKAPK5 (MAPK activated protein kinase 5)
- MATN3 (matrilin 3)
- MYO18A (myosin XVIIIA)
- NRIP3 (nuclear receptor interacting protein 3)
- RBM43 (RNA binding motif protein 43)
- SHISA2 (shisa family member 2)
- SOX6 (SRY-box transcription factor 6)
- TVP23C (trans-golgi network vesicle protein 23 homolog C)
- YY1 (YY1 transcription factor)
- ZNF774 (zinc finger protein 774)

Weak evidence from PAR-CLIP, PMID 20371350 (8):
- EPM2AIP1 (EPM2A interacting protein 1)
- TRIB1 (tribbles pseudokinase 1)
- SUSD1 (sushi domain containing 1)
- ETV3 (ETS variant transcription factor 3)
- TFIP11 (tuftelin interacting protein 11)
- PPFIA4 (PPFI scaffold protein A4)
- ZBTB37 (zinc finger and BTB domain containing 37)
- ZNF277 (zinc finger protein 277)

Weak evidence from PAR-CLIP, PMID 21572407 (12):
BTF3L4 C19orf47 DDX3Y HYCC1 KLF8 LETM1 LY6G5B SPTLC2 TJAP1 TMEM33 TRIM4 ZKSCAN8

Weak evidence from PAR-CLIP, PMID 22012620 (10):
- MBOAT2 (membrane bound glycerophospholipid O-acyltransferase 2)
- BUB1 (BUB1 mitotic checkpoint serine/threonine kinase)
- MRPL17 (mitochondrial ribosomal protein L17)
- CRIPTO3 (cripto, EGF-CFC family member 3)
- COA5 (cytochrome c oxidase assembly factor 5)
- DYRK2 (dual specificity tyrosine phosphorylation regulated kinase 2)
- SRD5A1 (steroid 5 alpha-reductase 1)
- TFAM (transcription factor A, mitochondrial)
- ANTXR2 (ANTXR cell adhesion molecule 2)
- TMPRSS12 (transmembrane serine protease 12)

Weak evidence from PAR-CLIP, PMID 22100165 (3):
- AQR (aquarius intron-binding spliceosomal factor)
- KLF7 (KLF transcription factor 7)
- CDH6 (cadherin 6)

Weak evidence from PAR-CLIP, PMID 22291592 (1):
CHRNB2

Weak evidence from PAR-CLIP, PMID 23446348 (37):
ADAMTS4, ALG10B, ARL5B, CCNB1IP1, CDC14B, CEP20, DNAH17, DUSP28, ESCO2, FBXW2, FTO, GHITM, GLUL, GNG4, IRAK3, KHSRP, LSG1, MAPK1IP1L, MCM7, MED28, METTL14, NKAP, PRKAR2A, RPP30, SF3B3,
SLC25A45, SUGT1, TMEM11, TMEM41B, TNRC6A, TRAM2, UBXN2A, XIAP, ZCCHC8, ZFAND4, ZNF70, ZNF703

Weak evidence from PAR-CLIP, PMID 23592263 (58):
- MYH11 (myosin heavy chain 11)
- PIN1 (peptidylprolyl cis/trans isomerase, NIMA-interacting 1)
- TMEM184C (transmembrane protein 184C)
- RNASEH2B (ribonuclease H2 subunit B)
- ZNF557 (zinc finger protein 557)
- TTLL1 (TTL family tubulin polyglutamylase complex subunit L1)
- NCKAP1 (NCK associated protein 1)
- GPR157 (G protein-coupled receptor 157)
- BAK1 (BCL2 antagonist/killer 1)
- CDCP1 (CUB domain containing protein 1)
- NRG4 (neuregulin 4)
- PSMD11 (proteasome 26S subunit, non-ATPase 11)
- KCNK3 (potassium two pore domain channel subfamily K member 3)
- SUMF2 (sulfatase modifying factor 2)
- MPLKIP (M-phase specific PLK1 interacting protein)
- ADA2 (adenosine deaminase 2)
- SERAC1 (serine active site containing 1)
- ATAD5 (ATPase family AAA domain containing 5)
- MRPL12 (mitochondrial ribosomal protein L12)
- GIGYF1 (GRB10 interacting GYF protein 1)
- CEP120 (centrosomal protein 120)
- EPS15L1 (epidermal growth factor receptor pathway substrate 15 like 1)
- EFNA1 (ephrin A1)
- TNFRSF10D (TNF receptor superfamily member 10d)
- TNFRSF10B (TNF receptor superfamily member 10b)
- NUP43 (nucleoporin 43)
- GNL1 (G protein nucleolar 1)
- LAX1 (lymphocyte transmembrane adaptor 1)
- HAUS3 (HAUS augmin like complex subunit 3)
- CXCL16 (C-X-C motif chemokine ligand 16)
- DPM2 (dolichyl-phosphate mannosyltransferase subunit 2, regulatory)
- MAZ (MYC associated zinc finger protein)
- MIMS1 (mitochondrial inner membrane structural 1)
- KLK10 (kallikrein related peptidase 10)
- ZNF317 (zinc finger protein 317)
- PTPRE (protein tyrosine phosphatase receptor type E)
- SACK1B (scaffolding CK1 anchoring protein B)
- TANGO2 (transport and golgi organization 2 homolog)
- ZER1 (zyg-11 related cell cycle regulator)
- VPS39 (VPS39 subunit of HOPS complex)
- PIM3 (Pim-3 proto-oncogene, serine/threonine kinase)
- ZNF584 (zinc finger protein 584)
- KLHDC8A (kelch domain containing 8A)
- HAVCR2 (hepatitis A virus cellular receptor 2)
- PTP4A1 (protein tyrosine phosphatase 4A1)
- ACADL (acyl-CoA dehydrogenase long chain)
- FN3K (fructosamine 3 kinase)
- PPARA (peroxisome proliferator activated receptor alpha)
- GABARAPL1 (GABA type A receptor associated protein like 1)
- TBXA2R (thromboxane A2 receptor)
- PCBP1 (poly(rC) binding protein 1)
- YWHAE (tyrosine 3-monooxygenase/tryptophan 5-monooxygenase activation protein epsilon)
- UBE2B (ubiquitin conjugating enzyme E2 B)
- RBM8A (RNA binding motif protein 8A)
- CTDNEP1 (CTD nuclear envelope phosphatase 1)
- PHAX (phosphorylated adaptor for RNA export)
- KMT2D (lysine methyltransferase 2D)
- CTNND1 (catenin delta 1)

Weak evidence from PAR-CLIP, PMID 24398324 (4):
FRK PARP15 SNTN ZBTB22

Weak evidence from PAR-CLIP, PMID 26701625 (43):
- ADGRL1 (adhesion G protein-coupled receptor L1)
- AKT1S1 (AKT1 substrate 1)
- BCL9L (BCL9 like)
- CAPNS1 (calpain small subunit 1)
- CSNK1D (casein kinase 1 delta)
- EIF1AD (eukaryotic translation initiation factor 1A domain containing)
- FGF19 (fibroblast growth factor 19)
- HDGF (heparin binding growth factor)
- HMGA1 (high mobility group AT-hook 1)
- HNRNPU (heterogeneous nuclear ribonucleoprotein U)
- HOXB6 (homeobox B6)
- KCNK5 (potassium two pore domain channel subfamily K member 5)
- KDM2A (lysine demethylase 2A)
- KMT2A (lysine methyltransferase 2A)
- LIMK1 (LIM domain kinase 1)
- LNX2 (ligand of numb-protein X 2)
- MLLT1 (MLLT1 super elongation complex subunit)
- MTSS2 (MTSS I-BAR domain containing 2)
- NACC1 (nucleus accumbens associated 1)
- NPLOC4 (NPL4 homolog, ubiquitin recognition factor)
- NUDT3 (nudix hydrolase 3)
- PCGF3 (polycomb group ring finger 3)
- PLD3 (phospholipase D family member 3)
- POLR2E (RNA polymerase II, I and III subunit E)
- PPP2R1A (protein phosphatase 2 scaffold subunit Aalpha)
- PSME3 (proteasome activator subunit 3)
- RPAP1 (RNA polymerase II associated protein 1)
- SEC61A1 (SEC61 translocon subunit alpha 1)
- SETD1B (SET domain containing 1B, histone lysine methyltransferase)
- SETD5 (SET domain containing 5)
- SETD7 (SET domain containing 7, histone lysine methyltransferase)
- SMC1A (structural maintenance of chromosomes 1A)
- SPSB1 (splA/ryanodine receptor domain and SOCS box containing 1)
- SRD5A3 (steroid 5 alpha-reductase 3)
- TCTN2 (tectonic family member 2)
- TFAP4 (transcription factor AP-4)
- TMEM54 (transmembrane protein 54)
- TPI1 (triosephosphate isomerase 1)
- UBL5 (ubiquitin like 5)
- ZNF251 (zinc finger protein 251)
- ZNF560 (zinc finger protein 560)
- ZNF570 (zinc finger protein 570)
- ZNF587 (zinc finger protein 587)

Weak evidence from PAR-CLIP, PMID 27292025 (45):
- BCL2L11 (BCL2 like 11)
- CD180 (CD180 molecule)
- CGNL1 (cingulin like 1)
- CLPB (ClpB family mitochondrial disaggregase)
- CNBP (CCHC-type zinc finger nucleic acid binding protein)
- CRK (CRK proto-oncogene, adaptor protein)
- CRPPA (CDP-L-ribitol pyrophosphorylase A)
- CYP51A1 (cytochrome P450 family 51 subfamily A member 1)
- DNTTIP2 (deoxynucleotidyltransferase terminal interacting protein 2)
- FAM151B (family with sequence similarity 151 member B)
- GAPVD1 (GTPase activating protein and VPS9 domains 1)
- GINM1 (glycosylated integral membrane protein 1)
- GNAI3 (G protein subunit alpha i3)
- HEXA (hexosaminidase subunit alpha)
- INTS13 (integrator complex subunit 13)
- LRRC3C (leucine rich repeat containing 3C)
- MSMO1 (methylsterol monooxygenase 1)
- MYOM2 (myomesin 2)
- PPFIBP1 (PPFIB scaffold protein 1)
- PRR13 (proline rich 13)
- PSENEN (presenilin enhancer, gamma-secretase subunit)
- PTK6 (protein tyrosine kinase 6)
- RAB5B (RAB5B, member RAS oncogene family)
- REEP3 (receptor accessory protein 3)
- RIF1 (replication timing regulatory factor 1)
- S1PR2 (sphingosine-1-phosphate receptor 2)
- SERTAD1 (SERTA domain containing 1)
- SP140L (SP140 like nuclear body protein)
- SRSF7 (serine and arginine rich splicing factor 7)
- STX3 (syntaxin 3)
- TCF23 (transcription factor 23)
- TMED10 (transmembrane p24 trafficking protein 10)
- TRAPPC2B (trafficking protein particle complex subunit 2B)
- TTL (tubulin tyrosine ligase)
- TXNDC16 (thioredoxin domain containing 16)
- TYRO3 (TYRO3 protein tyrosine kinase)
- USP6NL (USP6 N-terminal like)
- WFDC8 (WAP four-disulfide core domain 8)
- YES1 (YES proto-oncogene 1, Src family tyrosine kinase)
- YWHAB (tyrosine 3-monooxygenase/tryptophan 5-monooxygenase activation protein beta)
- ZDHHC24 (zDHHC palmitoyltransferase 24)
- ZNF329 (zinc finger protein 329)
- ZNF713 (zinc finger protein 713)
- ZNF790 (zinc finger protein 790)
- ZSCAN22 (zinc finger and SCAN domain containing 22)

microRNA: hsa-miR-30c-1-3p
